# The Xanthan Glycosyl Transferase, GumD (GumD) Family (TC 9.B.18)

Transporter Classification Database family. Class 9: Incompletely Characterized Transport Systems; subclass 9.B: Putative transport proteins.

The GumD family cosists of a large number of glycosyltransferases involved in exo-polysaccharide biosynthesis and export. GumD of Xanthomonas campestris is a costituent of a multicomponent system involved in the biosynthesis and export to the cell surface. Some of the constituents of this system include GumB (TC# 1.B.18.3.7) and GumC (TC#8.A.3.1.3) (Bianco et al. 2014). The N-terminus of GumD (residues 30 - 140) consists of a domain of closely packed 4 TMSs, followed by a hydrophilic domain that includes 1 or 2 additional TMSs. Residues 75 - 275 consist of the NADB_Rossmann or CoA binding_3 domain, while residues 300 to the end consist of the Bacterial Transferase (bac_transf) domain of CDD.